Reaction: H(+) (MNXM1) + NADPH (MNXM738702) + 8-oxocoformycin (MNXM93045) = coformycin (MNXM3950) + NADP(+) (MNXM5)
Mass and charge balanced.
Compounds:
- H(+) (MNXM1; mnx:PROTON), H, charge 1, SMILES [H+]
- NADPH (MNXM738702; chebi:57783), C21H26N7O17P3, charge -4, SMILES NC(=O)C1=CN([C@@H]2O[C@H](COP(=O)([O-])OP(=O)([O-])OC[C@H]3O[C@@H](N4C=NC5=C4N=CN=C5N)[C@H](OP(=O)([O-])[O-])[C@@H]3O)[C@@H](O)[C@H]2O)C=CC1
- 8-oxocoformycin (MNXM93045; chebi:76278), C11H15N4O5, charge 1, SMILES O=C1CNC=[NH+]C2=C1N=CN2[C@@H]1O[C@H](CO)[C@@H](O)[C@H]1O
- coformycin (MNXM3950; chebi:57682), C11H17N4O5, charge 1, SMILES OC[C@H]1O[C@@H](N2C=NC3=C2[NH+]=CNC[C@H]3O)[C@H](O)[C@@H]1O
- NADP(+) (MNXM5; chebi:58349), C21H25N7O17P3, charge -3, SMILES NC(=O)C1=CC=C[N+]([C@@H]2O[C@H](COP(=O)([O-])OP(=O)([O-])OC[C@H]3O[C@@H](N4C=NC5=C4N=CN=C5N)[C@H](OP(=O)([O-])[O-])[C@@H]3O)[C@@H](O)[C@H]2O)=C1

The same reaction in each source database:
- KEGG: Coformycin + NADP+ <=> 8-Oxocoformycin + NADPH + H+
- MetaCyc: coformycin + NADP+ <= 8-oxocoformycin + NADPH + H+
- Rhea: coformycin + NADP(+) = 8-oxocoformycin + NADPH + H(+)
- ModelSEED: NADP + Coformycin = NADPH + H+ + 8-Oxocoformycin

Names: coformycin:NADP+ 8-oxidoreductase; 8-ketodeoxycoformycin reductase; 8-oxocoformycin reductase; R03667
EC numbers: 1.1.1.235 (8-oxocoformycin reductase)
Source identifiers: KEGG R03667, MetaCyc 8-OXOCOFORMYCIN-REDUCTASE-RXN, Rhea 23168, ModelSEED rxn02606
MetaNetX MNXR108325
